SrsB, O-methyltransferase (MITE MITE0000155; genpept BAG12889.1)

Organism: Streptomyces griseus IFO13350
Cluster: 5-methoxy-2-methyl-3-(13-methyltetradecyl)-phenol, 5-methoxy-2-methyl-3-(13-methylpentadecyl)-phenol, 5-methoxy-2-methyl-3-(14-methylpentadecyl)-phenol, 5-methoxy-2-methyl-3-(13-methyltetradecyl)-1,4-benzoquinone (MIBiG BGC0003089)
Acts on phenolic lipids to yield alkylresorcinol methyl ethers

Reaction 1: methylation. O-methylation of alkylresorcinols to yield alkylresorcinol methyl ethers
  CCC(CCCCCCCCCCCCc1c(C)c(O)cc(O)c1)C => CCC(CCCCCCCCCCCCc1c(C)c(O)cc(OC)c1)C [intermediate]
  reaction SMARTS: [#6:1]-[#6:2]-[#6:3](-[#6:4])-[#6:5]-[#6:6]-[#6:7]-[#6:8]-[#6:9]-[#6:10]-[#6:11]-[#6:12]-[#6:13]-[#6:14]-[#6:15]-[#6:16]-[c:19]1[c:20][c:21](-[#8:22])[c:23][c:24](-[#8:25])[c:26]1-[#6:27]>>[#6:1]-[#6:2]-[#6:3](-[#6:4])-[#6:5]-[#6:6]-[#6:7]-[#6:8]-[#6:9]-[#6:10]-[#6:11]-[#6:12]-[#6:13]-[#6:14]-[#6:15]-[#6:16]-[c:19]1[c:20][c:21](-[#8:22]-[#6])[c:23][c:24](-[#8:25])[c:26]1-[#6:27]
  evidence: Heterologous expression; doi:10.1074/jbc.M710461200
Reaction 2: methylation. O-methylation of alkylresorcinols to yield alkylresorcinol methyl ethers
  CC(CCCCCCCCCCCCCc1c(C)c(O)cc(O)c1)C => CC(CCCCCCCCCCCCCc1c(C)c(O)cc(OC)c1)C [intermediate]
  reaction SMARTS: [#6:2]-[#6:3](-[#6:4])-[#6:5]-[#6:6]-[#6:7]-[#6:8]-[#6:9]-[#6:10]-[#6:11]-[#6:12]-[#6:13]-[#6:14]-[#6:15]-[#6:16]-[#6:17]-[c:18]1[c:19][c:20](-[#8:21])[c:22][c:23](-[#8:24])[c:25]1-[#6:26]>>[#6]-[#8:21]-[c:20]1[c:22][c:23](-[#8:24])[c:25](-[#6:26])[c:18](-[#6:17]-[#6:16]-[#6:15]-[#6:14]-[#6:13]-[#6:12]-[#6:11]-[#6:10]-[#6:9]-[#6:8]-[#6:7]-[#6:6]-[#6:5]-[#6:3](-[#6:2])-[#6:4])[c:19]1
  evidence: Heterologous expression; doi:10.1074/jbc.M710461200
Reaction 3: methylation. O-methylation of alkylresorcinols to yield alkylresorcinol methyl ethers
  CC(CCCCCCCCCCCCc1c(C)c(O)cc(O)c1)C => CC(CCCCCCCCCCCCc1c(C)c(O)cc(OC)c1)C [intermediate]
  reaction SMARTS: [#6:24]-[#6:23](-[#6:25])-[#6:21]-[#6:20]-[#6:19]-[#6:18]-[#6:17]-[#6:16]-[#6:15]-[#6:14]-[#6:13]-[#6:12]-[#6:11]-[#6:10]-[c:9]1[c:8][c:6](-[#8:7])[c:5][c:3](-[#8:4])[c:2]1-[#6:1]>>[#6]-[#8:7]-[c:6]1[c:5][c:3](-[#8:4])[c:2](-[#6:1])[c:9](-[#6:10]-[#6:11]-[#6:12]-[#6:13]-[#6:14]-[#6:15]-[#6:16]-[#6:17]-[#6:18]-[#6:19]-[#6:20]-[#6:21]-[#6:23](-[#6:24])-[#6:25])[c:8]1
  evidence: Heterologous expression; doi:10.1074/jbc.M710461200
Reaction 4: methylation. O-methylation of alkylresorcinols to yield alkylresorcinol methyl ethers
  CC(CCCCCCCCCCCc1c(C)c(O)cc(O)c1)C => CC(CCCCCCCCCCCc1c(C)c(O)cc(OC)c1)C [intermediate]
  reaction SMARTS: [#6:24]-[#6:22](-[#6:23])-[#6:20]-[#6:19]-[#6:18]-[#6:17]-[#6:16]-[#6:15]-[#6:14]-[#6:13]-[#6:12]-[#6:11]-[#6:10]-[c:9]1[c:8][c:6](-[#8:7])[c:5][c:3](-[#8:4])[c:2]1-[#6:1]>>[#6]-[#8:7]-[c:6]1[c:5][c:3](-[#8:4])[c:2](-[#6:1])[c:9](-[#6:10]-[#6:11]-[#6:12]-[#6:13]-[#6:14]-[#6:15]-[#6:16]-[#6:17]-[#6:18]-[#6:19]-[#6:20]-[#6:22](-[#6:24])-[#6:23])[c:8]1
  evidence: Heterologous expression; doi:10.1074/jbc.M710461200

References: doi:10.1039/c9ob00807a